iYali: Pantothenate and CoA biosynthesis
Organism: Yarrowia lipolytica
10 reactions and 10 genes.

1. 2-dehydropantoate 2-reductase, EC 1.1.1.169
   2-dehydropantoate + H+ + NADPH → (R)-pantoate + NADP(+)  (cytoplasm)
   Genes: YALI0F20900g
   Note: Reaction curated in iYali4.0

2. 3-methyl-2-oxobutanoate hydroxymethyltransferase, EC 2.1.2.11
   3-methyl-2-oxobutanoate + 5,10-methylenetetrahydrofolate + H2O → 2-dehydropantoate + THF  (mitochondrion)
   Genes: YALI0B18898g
   Note: Reaction included due to orthology and bidirectional BLAST with S. cerevisiae gene, added by getModelFromHomology

3. dephospho-CoA kinase, EC 2.7.1.24
   3'-dephospho-CoA + ATP → ADP + CoA + H+  (mitochondrion)
   Genes: YALI0F09625g
   Note: Reaction included due to orthology and bidirectional BLAST with S. cerevisiae gene, added by getModelFromHomology

4. L-aminoadipate-semialdehyde dehydrogenase (NADPH), EC 1.2.1.31, 1.2.1.95, 2.7.8.7
   ATP + H+ + L-2-aminoadipate + NADPH → AMP + diphosphate + L-allysine + NADP(+)  (cytoplasm)
   Genes: YALI0E06457g and YALI0E09306g
   Evidence: PMID 3928261
   Note: Reaction included due to orthology with S. cerevisiae gene, added by getModelFromHomology

5. pantothenate kinase, EC 2.7.1.33
   (R)-pantothenate + ATP → (R)-4'-phosphopantothenic acid + ADP + H+  (cytoplasm)
   Genes: YALI0D25476g
   Note: Reaction included due to orthology and bidirectional BLAST with S. cerevisiae gene, added by getModelFromHomology

6. phosphopantothenate-cysteine ligase, EC 6.3.2.5
   (R)-4'-phosphopantothenic acid + CTP + L-cysteine → CMP + diphosphate + H+ + N-[(R)-4-phosphonopantothenoyl]-L-cysteine  (cytoplasm)
   Genes: YALI0C06996g
   Note: Reaction included due to bidirectional BLAST with S. cerevisiae gene, added by getModelFromHomology

7. phosphopantothenoylcysteine decarboxylase, EC 4.1.1.36
   H+ + N-[(R)-4-phosphonopantothenoyl]-L-cysteine → CO2 + pantetheine 4'-phosphate  (cytoplasm)
   Genes: (YALI0E06413g and YALI0C06281g) or YALI0E06413g
   Note: Reaction included due to orthology and bidirectional BLAST with S. cerevisiae gene, added by getModelFromHomology, manual curated grRules

8. pantetheine-phosphate adenylyltransferase, EC 2.7.7.3
   ATP + H+ + pantetheine 4'-phosphate → 3'-dephospho-CoA + diphosphate  (cytoplasm)
   Genes: YALI0D19426g
   Evidence: PMID 19266201
   Note: Reaction included due to orthology with S. cerevisiae gene, added by getModelFromHomology

9. ATP:pantothenate 4'-phosphotransferase, EC 2.7.1.33
   pantetheine + ATP → ADP + H+ + pantetheine 4'-phosphate  (cytoplasm)
   Genes: YALI0D25476g
   Note: Reaction curated by previous model reconstruction (iNL895, iYL619_PCP, etc.)

10. ATP:pantothenate 4'-phosphotransferase, EC 2.7.1.33
   N-pantothenoylcysteine + ATP → N-[(R)-4-phosphonopantothenoyl]-L-cysteine + ADP + H+  (cytoplasm)
   Genes: YALI0D25476g
   Note: Reaction curated by previous model reconstruction (iNL895, iYL619_PCP, etc.)

Genes: YALI0F20900g, YALI0B18898g, YALI0F09625g, YALI0E06457g, YALI0E09306g, YALI0D19426g, YALI0D25476g, YALI0C06996g, YALI0E06413g, YALI0C06281g